# NRARP
Organism: Homo sapiens
Identifier: Q7Z6K4
Protein name: Notch-regulated ankyrin repeat-containing protein

Regulation collected from pathway and interaction resources:
NOTCH1 (Neurogenic locus notch homolog protein 1) induces transcription of NRARP [TFactS; PMID 11783997, 15325262]
RBPJ (Recombining binding protein suppressor of hairless) induces transcription of NRARP [TFactS; PMID 11783997, 15325262]
NOTCH1+NOTCH2+RBPJ complex induces transcription of NRARP [SIGNOR; PMID 11783997]
NOTCH1+NOTCH3+RBPJ complex induces transcription of NRARP [SIGNOR; PMID 11783997]
NOTCH1+NOTCH4+RBPJ complex induces transcription of NRARP [SIGNOR; PMID 11783997]
NOTCH1+RBPJ complex induces transcription of NRARP [SIGNOR; PMID 11783997]
Binding partners, no direction known: IKBKG [InnateDB, Lit-BM-17; PMID 20098747]; RBPJL [KEGG]

Intercellular roles and location: intracellular